(3R,6E)-nerolidol synthase
Rhea reaction RHEA:27534

Enzyme classification: EC 4.2.3.49, (3R,6E)-nerolidol synthase
Equation: (2E,6E)-farnesyl diphosphate + H2O = (3R,6E)-nerolidol + diphosphate
Participants:
- (2E,6E)-farnesyl diphosphate [2-trans,6-trans-farnesyl diphosphate(3−)]: CHEBI:175763; formula C15H25O7P2, charge -3; SMILES CC(C)=CCC/C(C)=C/CC/C(C)=C/COP(=O)([O-])OP(=O)([O-])[O-]
- H2O [water]: CHEBI:15377; formula H2O, charge 0; SMILES O
- (3R,6E)-nerolidol: CHEBI:59959; formula C15H26O, charge 0; SMILES C=C[C@](C)(O)CC/C=C(\C)CCC=C(C)C
- diphosphate [diphosphate(3−)]: CHEBI:33019; formula HO7P2, charge -3; SMILES O=P([O-])([O-])OP(=O)([O-])O
Reaction SMILES (left to right): CC(C)=CCC/C(C)=C/CC/C(C)=C/COP(=O)([O-])OP(=O)([O-])[O-].[H]O[H]>>C=C[C@](C)(O)CC/C=C(\C)CCC=C(C)C.O=P([O-])([O-])OP(=O)([O-])O
Status: approved, chemically balanced.
Gene Ontology function: GO:0102145 (3R)-(E)-nerolidol synthase activity
Cross-references: MetaCyc RXN-11575; KEGG R09618
Specific form of: (2E,6E)-farnesyl diphosphate + H2O = (6E)-nerolidol + diphosphate (RHEA:56984)

Enzymes curated in Swiss-Prot (2 proteins, 2 organisms):
- Psilocybe cubensis (Psychedelic mushroom) (Stropharia cubensis): cubB, Bifunctional mono-/sesquiterpene synthase cubB (A0A8H7XMX0; physiological direction left-to-right; experimental; PMID:40318115)
- Zea mays (Maize): TPS1, Acyclic sesquiterpene synthase (Q84ZW8; physiological direction left-to-right; experimental; PMID:12481088, PMID:26620527)

Literature: PMID:12481088
